MNXR176587: (3R)-3-methyl-D-glutamyl-semialdehyde-Nepsilon-L-lysine synthase

Reaction: (3R)-3-methyl-D-ornithyl-N(6)-L-lysine + Acceptor = a reduced two electron carrier + NH4(+) + (2R,3R)-3-Methylglutamyl-5-semialdehyde-N6-lysine
Not balanced or not checked.
Compounds:
- (3R)-3-methyl-D-ornithyl-N(6)-L-lysine (MNXM31058; chebi:64643), C12H28N4O3, charge 2, SMILES C[C@H](CC[NH3+])[C@@H]([NH3+])C(=O)NCCCC[C@H]([NH3+])C(=O)[O-]
- Acceptor (MNXM8975; keggC:C00028)
- a reduced two electron carrier (MNXM36; metacycM:Donor-H2), H4*, charge 0, SMILES [H][*]([H])([H])[H]
- NH4(+) (MNXM729302; chebi:28938), H4N, charge 1, SMILES [H][N+]([H])([H])[H]
- (2R,3R)-3-Methylglutamyl-5-semialdehyde-N6-lysine (MNXM97176; chebi:176931), C12H23N3O4, charge 0, SMILES C[C@H](CC=O)[C@@H](N)C(=O)NCCCC[C@H](N)C(=O)O

The same reaction in each source database:
- ModelSEED rxn23370 ((3R)-3-methyl-D-glutamyl-semialdehyde-Nepsilon-L-lysine synthase; RXN-13084.c): Acceptor + (2R,3R)-3-methylornithinyl-N6-lysine = NH3 + (2R,3R)-3-methylglutamyl-5-semialdehyde-N6-lysine + Donor-H2
